A compound

[Properties]
Formula: C17H22O5
Exact mass: 306.1467
Mol weight: 306.35

[Classification]
Phytochemical compounds > Terpenoids > Sesquiterpenoids (C15) > Germacrenes

Name of this compound: Eupaformonin
KEGG compound C09431

[Cross-references]
CAS: 55520-20-2
PubChem: 11622
KNApSAcK: C00003269
NIKKAJI: J12.424I
